ACSBG2 (Homo sapiens): relations recorded in Comparative Toxicogenomics Database
Gene-to-gene relations here were derived automatically, often by joining two papers through a shared chemical. They need not mean that one gene acts on the other.

ACSBG2 has its state changed by OGA.
ACSBG2 is affected by 2,2',4,4'-Tetrabromodiphenyl ether [PMID 23146750]; 3,3',4,4',5-pentachlorobiphenyl [PMID 23146750]; 4,4'-sulfonyldiphenol [PMID 31601247]; Aflatoxin B2 alpha [PMID 30157460]; S-(1,2-dichlorovinyl)-L-cysteine [PMID 35811015]; aflatoxin B1 [PMID 30157460]; benzo[a]pyrene [PMID 27901495, 30157460]; benzo[e]pyrene [PMID 30157460]; enzyme inhibitor [PMID 23301498]; lipopolysaccharide [PMID 35811015]; methapyrilene [PMID 30157460]; valproic acid [PMID 29501571].